ZNF792: pathway-derived functional interactions
Reactome functional interaction network. Organism: Homo sapiens.

- ZNF792 is acted on by [expression control] GATA2.